A drug group

Class:
Gastrointestinal agent
DG01705  Anoretic
DG01704  Phenethylamine anorexic

The drug group described above: Phentermine
KEGG drug group DG00102

Members:
D05458  Phentermine (USAN/INN)
D05459  Phentermine hydrochloride (USP)  <US>

Comment:
ATC code: A08AA01
